MNXR146877: R00169

Reaction: L-Glutamyl-tRNA-Glu = Protein
Not balanced or not checked.
Compounds:
- L-Glutamyl-tRNA-Glu (MNXM731037; seedM:cpd12227)
- Protein (MNXM733324; seedM:cpd11463)

The same reaction in each source database:
- ModelSEED rxn05787 (R00169): Protein = L-Glutamyl-tRNA-Glu
